Reaction class: Z-Z:O0+O1a+O1a+*+*-*+*+*+S2a+S2a:*-*
KEGG reaction class RC02999 (atom-type changes at the reaction centre, the different atoms and the matched atoms)

Substrate-product pairs
Selenite / Selenodiglutathione

Reactions
Selenite + 4 Glutathione + 2 H+ <=> Selenodiglutathione + Glutathione disulfide + 3 H2O (R09367)

Pathways
Selenocompound metabolism (rn00450)
